JNK1 in the Aldara®-induced skin inflammation
JNK1 Signaling Downstream of the EGFR Pathway Contributes to Aldara®-Induced Skin Inflammation. Aurore Le, et al. Front Immunol. 2020;11:604785. PMC7892463, F8

The role of JNK1 in the Aldara®-induced skin inflammation. On one hand, JNK1 contributes to IL-1β production by macrophages in the context of inflammasome activation by Aldara® cream. On the other hand, JNK1 contributes to keratinocyte proliferation by acting downstream of the EGFR.

Possible Homo sapiens genes, matched automatically to the figure's text: EGFR, MAPK8, FOS, FOSB, FOSL2, JUN, JUNB, FOSL1, JUND
